Organism: Homo sapiens
Source: CORUM
Cell line: HEK cells
Purification: coimmunoprecipitation
Reference: PMID 24381270

Subunits (2):
- GRM2 (glutamate metabotropic receptor 2): Metabotropic glutamate receptor 2; 1 copies
- GRM4 (glutamate metabotropic receptor 4): Metabotropic glutamate receptor 4; 1 copies

Complex: GRM2-GRM4 complex
Synonyms: mGluR2-mGluR4 complex; metabotropic glutamate receptor heterodimer
Functions: G protein-coupled receptor signaling pathway; glutamate receptor activity
